Reaction: Cholesterol ester (from FULLR2) + PE(12:0/0:0) = phosphatidylethanolamine + cholesterol
Not balanced or not checked.
Compounds:
- Cholesterol ester (from FULLR2) (MNXM10930; biggM:xolest2_hs), C28H45O2*, charge 0, SMILES [*]C(=O)O[C@H]1CC[C@@]2(C)C(=CC[C@H]3[C@@H]4CC[C@H]([C@H](C)CCCC(C)C)[C@@]4(C)CC[C@@H]32)C1
- PE(12:0/0:0) (MNXM32692; chebi:168574), C17H36NO7P, charge 0, SMILES CCCCCCCCCCCC(=O)OC[C@@H](O)COP(=O)(O)OCCN
- phosphatidylethanolamine (MNXM115; chebi:16038), C7H12NO8P*2, charge 0, SMILES [*]C(=O)OCC(COP(=O)(O)OCCN)OC([*])=O
- cholesterol (MNXM726122; chebi:16113), C27H46O, charge 0, SMILES CC(C)CCC[C@@H](C)[C@H]1CC[C@H]2[C@@H]3CC=C4C[C@@H](O)CC[C@]4(C)[C@H]3CC[C@]12C

The same reaction in each source database:
- BiGG: Cholesterol ester (from FULLR2) + 1-Didecanoylglycerophosphoethanolamine (C12:0 Pe) = Chsterol c + Phosphatidylethanolamine (homo sapiens)

Names: Lecithin-Cholesterol Acyltransferase, Formation of 1-Didecanoylglycerophosphoethanolamine (C12:0 Pe)

Source identifiers: BiGG LCAT44e
MetaNetX MNXR159133
